Riboflavin Metabolism in Saccharomyces cerevisiae
Subsystem of Herrgård2008_MetabolicNetwork_Yeast (BioModels MODEL0072364382), a genome-scale metabolic model of Saccharomyces cerevisiae. It holds 15 reactions.

reaction | equation | compartment | EC | gene rule | PMID
112: acid phosphatase, extracellular (secreted) | FMN + H2O <-> Phosphate + Riboflavin | extracellular | 3.1.3.2 | - | 13405892
1335: acid phosphatase, extracellular (secreted) | FMN + H2O <-> Phosphate + Riboflavin | extracellular | 3.1.3.2 | - | 13405892
380: 3,4-Dihydroxy-2-butanone-4-phosphate synthase | D-Ribulose 5-phosphate <-> 3,4-dihydroxy-2-butanone 4-phosphate + Formate + H+ | cytoplasm | 4.1.99.12 | - | 12595523
1131: riboflavin synthase | 4-(1-D-Ribitylamino)-5-aminouracil + 3,4-dihydroxy-2-butanone 4-phosphate <-> 6,7-Dimethyl-8-(1-D-ribityl)lumazine + 2 H2O + Phosphate | cytoplasm | 2.5.1.9 | - | -
1132: riboflavin synthase | 2 6,7-Dimethyl-8-(1-D-ribityl)lumazine <-> 4-(1-D-Ribitylamino)-5-aminouracil + Riboflavin | cytoplasm | 2.5.1.9 | - | -
1129: riboflavin kinase | ATP + Riboflavin <-> ADP + FMN + H+ | cytoplasm | 2.7.1.26 | - | -
569: FMN adenylyltransferase | ATP + FMN + H+ <-> Flavin adenine dinucleotide oxidized + Diphosphate | cytoplasm | 2.7.7.2 | - | -
571: FMN reductase | FMN + H+ + Nicotinamide adenine dinucleotide - reduced <-> Reduced FMN + Nicotinamide adenine dinucleotide | cytoplasm | 1.5.1.29 | - | 15184374
572: FMN reductase | FMN + H+ + Nicotinamide adenine dinucleotide phosphate - reduced <-> Reduced FMN + Nicotinamide adenine dinucleotide phosphate | cytoplasm | 1.5.1.29 | - | 15184374
1042: pyrimidine phosphatase | 5-Amino-6-(5'-phosphoribitylamino)uracil + H2O <-> 4-(1-D-Ribitylamino)-5-aminouracil + Phosphate | cytoplasm | - | - | -
700: GTP cyclohydrolase II | GTP + 3 H2O <-> 2,5-Diamino-6-hydroxy-4-(5'-phosphoribosylamino)-pyrimidine + Formate + 2 H+ + Diphosphate | cytoplasm | 3.5.4.25 | - | -
433: 2,5-diamino-6-ribosylamino-4(3H)-pyrimidinone 5'-phosphate reductase (nadph) | 2,5-Diamino-6-hydroxy-4-(5'-phosphoribosylamino)-pyrimidine + H+ + Nicotinamide adenine dinucleotide phosphate - reduced <-> 2,5-diamino-6-ribitylamino-4(3H)-pyrimidinone 5'-phosphate + Nicotinamide adenine dinucleotide phosphate | cytoplasm | 1.1.1.193 | - | 9068650
434: 2,5-diamino-6-ribitylamino-4(3H)-pyrimidinone 5'-phosphate deaminase | 2,5-diamino-6-ribitylamino-4(3H)-pyrimidinone 5'-phosphate + H+ + H2O <-> 5-Amino-6-(5'-phosphoribitylamino)uracil + Ammonium | cytoplasm | - | - | 9068650
1130: riboflavin kinase, mitochondrial | ATP + Riboflavin <-> ADP + FMN + H+ | mitochondrion | 2.7.1.26 | - | -
570: FMN adenylyltransferase | ATP + FMN + H+ <-> Flavin adenine dinucleotide oxidized + Diphosphate | mitochondrion | - | - | -